MNXR186183: reaction in the MetaNetX namespace

Reaction: hydrogen sulfide + L,L-cystathionine = L-cysteine
Not balanced or not checked.
Compounds:
- hydrogen sulfide (MNXM1366460; chebi:29919), HS, charge -1, SMILES [H][S-]
- L,L-cystathionine (MNXM319; chebi:58161), C7H14N2O4S, charge 0, SMILES [NH3+][C@@H](CCSC[C@H]([NH3+])C(=O)[O-])C(=O)[O-]
- L-cysteine (MNXM738068; chebi:35235), C3H7NO2S, charge 0, SMILES [NH3+][C@@H](CS)C(=O)[O-]

The same reaction in each source database:
- ModelSEED rxn45238: L-Cysteine = H2S + L-Cystathionine
